Organism: Staphylococcus aureus (strain JH9)

Sub-pathway: deamido-NAD(+) from nicotinate D-ribonucleotide
Step 1 of 1: Probable nicotinate-nucleotide adenylyltransferase, gene nadD (SaurJH9_1651), UniProt A5ITC1, EC 2.7.7.18
  nicotinate beta-D-ribonucleotide + ATP + H(+) = deamido-NAD(+) + diphosphate [RHEA:22860]
  Function: Catalyzes the reversible adenylation of nicotinate mononucleotide (NaMN) to nicotinic acid adenine dinucleotide (NaAD).
  Evidence for the pathway: by sequence model

Sub-pathway: NAD(+) from deamido-NAD(+) (ammonia route)
Step 1 of 1: NH(3)-dependent NAD(+) synthetase, gene nadE (SaurJH9_1968), UniProt A5IU80, EC 6.3.1.5
  deamido-NAD(+) + NH4(+) + ATP = AMP + diphosphate + NAD(+) + H(+) [RHEA:21188]
  Function: Catalyzes the ATP-dependent amidation of deamido-NAD to form NAD. Uses ammonia as a nitrogen source.
  Evidence for the pathway: by sequence model

Pathway: NAD(+) biosynthesis (cofactor biosynthesis) in Staphylococcus aureus (strain JH9).
